NNMT links NAD+ and methionine metabolism
NNMT activation can contribute to the development of fatty liver disease by modulating the NAD+ metabolism. Motoaki Komatsu, et al. Sci Rep. 2018;8:8637. PMC5988709, F1

NNMT links NAD+ and methionine metabolism. NA is metabolized to NAM via the amidation pathway. NA and NAM are the common forms of Vitamin B3, and are converted to NAD+ through the Preiss-Handler and salvage pathways, respectively. NAD+ is metabolized to NAM by the enzymatic activities of NAD+-consuming enzymes (Sirtuins, PARPs, cADPR synthases). NNMT methylates NAM, using SAM as a methyl donor, yielding MNA and SAH. MNA and its oxidation products, 2PY and 4PY are major metabolites of NAM. GNMT, GAMT and PEMT are the main methyltransferases mediating SAM catabolism in the liver. BHMT1 is the enzyme for the re-methylation of homocysteine to generate methionine. Abbreviations: NA, nicotinic acid; NAM, nicotinamide; NAD, nicotinamide adenine dinucleotide; NMN, nicotinamide mononucleotide; PARP, poly adenosine diphosphate ribose polymerase; cADPR, cyclic adenosine diphosphate-ribose; NAMPT, nicotinamide phosphoribosyltransferase; NNMT, nicotinamide N-methyltransferase; MNA, 1-methylnicotinamide; 2PY, N-methyl-2-pyridone-5-carboxamide; 4PY, N-methyl-4-pyridone-5-carboxamide; SAM, S-adenosylmethionine; SAH, S-adenosylhomocysteine; GNMT, glycine N-methyltransferase; GAMT, guanidinoacetate N-methyltransferase; PEMT, phosphatidylethanolamine N-methyltransferase; BHMT, betaine homocysteine methyltransferase.

Automatic matches of the figure's words to Homo sapiens gene names (unchecked): GNMT, NAMPT, NNMT, GAMT, PEMT, BHMT
